MNXR106516: Fumaratereductase,nad,glycosome

Reaction: NADH (MNXM10) + H(+) (MNXM1) + fumarate (MNXM737340) = succinate (MNXM25) + NAD(+) (MNXM8)
Mass and charge balanced.
Compounds:
- NADH (MNXM10; chebi:57945), C21H27N7O14P2, charge -2, SMILES NC(=O)C1=CN([C@@H]2O[C@H](COP(=O)([O-])OP(=O)([O-])OC[C@H]3O[C@@H](N4C=NC5=C4N=CN=C5N)[C@H](O)[C@@H]3O)[C@@H](O)[C@H]2O)C=CC1
- H(+) (MNXM1; mnx:PROTON), H, charge 1, SMILES [H+]
- fumarate (MNXM737340; chebi:29806), C4H2O4, charge -2, SMILES O=C([O-])/C=C/C(=O)[O-]
- succinate (MNXM25; chebi:30031), C4H4O4, charge -2, SMILES O=C([O-])CCC(=O)[O-]
- NAD(+) (MNXM8; chebi:57540), C21H26N7O14P2, charge -1, SMILES NC(=O)C1=CC=C[N+]([C@@H]2O[C@H](COP(=O)([O-])OP(=O)([O-])OC[C@H]3O[C@@H](N4C=NC5=C4N=CN=C5N)[C@H](O)[C@@H]3O)[C@@H](O)[C@H]2O)=C1
EC numbers: 1.3.1.6 (fumarate reductase (NADH))

The same reaction in each source database:
- BiGG FRDgr (Fumaratereductase,nad,glycosome): Nicotinamide adenine dinucleotide + Succinate = H+ + Nicotinamide adenine dinucleotide - reduced + Fumarate
- BiGG FRDm_1 (Fumaratereductase,nad,mitochondrion): Nicotinamide adenine dinucleotide + Succinate = Fumarate + H+ + Nicotinamide adenine dinucleotide - reduced
- BiGG FRDx (Fumarate reductase NADH): Nicotinamide adenine dinucleotide + Succinate = Fumarate + H+ + Nicotinamide adenine dinucleotide - reduced
- KEGG R00402 (succinate:NAD+ oxidoreductase): Succinate + NAD+ <=> Fumarate + NADH + H+
- MetaCyc FUMARATE-REDUCTASE-NADH-RXN: succinate + NAD+ <= fumarate + NADH + H+
- Rhea 18281: succinate + NAD(+) = fumarate + NADH + H(+)
- ModelSEED rxn00284 (succinate:NAD+ oxidoreductase; Fumarate reductase (NADH); NADH-dependent fumarate reductase; NADH-fumarate reductase; R00402; fumarate reductase (NADH); fumarate reductase (NADH2)): NAD + Succinate = NADH + H+ + Fumarate
- ModelSEED rxn27866 (NADH-dependent fumarate reductase; FUMARATE-REDUCTASE-NADH-RXN.m; Fumarate reductase (NADH); NADH-fumarate reductase; fumarate reductase (NADH); fumarate reductase (NADH2); succinate:NAD+ oxidoreductase): NAD + Succinate = NADH + H+ + Fumarate
